Deoxy-CDP (cpd29980) in ModelSEED biochemistry

Formed in:
- CDP + ReThio <=> H2O + Deoxy-CDP + ThioS (rxn34037, EC 1.17.4.1)
Consumed in:
- ATP + Deoxy-CDP <=> ADP + dCTP (rxn34038, EC 2.7.4.6)